CCDC158 (coiled-coil domain containing 158)
Signalling relations curated in SPIKE. Organism: Homo sapiens.

Interacts with: GPSM1 (Y2H) [PMID 16189514]; NAGK (Y2H) [PMID 16189514]; SH3GLB2 (Y2H) [PMID 16189514]